Edelstein1996 - EPSP ACh event (BioModels BIOMD0000000001)

Organism: Tetronarce californica
Publication: PMID 8983160
Annotated as: GO:0007274, GO:0007166, GO:0019226

Edelstein1996 - EPSP ACh event
Model of a nicotinic Excitatory Post-Synaptic Potential in a Torpedo electric organ. Acetylcholine is not represented explicitely, but by an event that changes the constants of transition from unliganded to liganded.
This model has initially been encoded using StochSim.
This model is described in the article:
A kinetic mechanism for nicotinic acetylcholine receptors based on multiple allosteric transitions.
Edelstein SJ, Schaad O, Henry E, Bertrand D, Changeux JP.
Biol Cybern 1996 Nov; 75(5): 361-379
Abstract:
Nicotinic acetylcholine receptors are transmembrane oligomeric proteins that mediate interconversions between open and closed channel states under the control of neurotransmitters. Fast in vitro chemical kinetics and in vivo electrophysiological recordings are consistent with the following multi-step scheme. Upon binding of agonists, receptor molecules in the closed but activatable resting state (the Basal state, B) undergo rapid transitions to states of higher affinities with either open channels (the Active state, A) or closed channels (the initial Inactivatable and fully Desensitized states, I and D). In order to represent the functional properties of such receptors, we have developed a kinetic model that links conformational interconversion rates to agonist binding and extends the general principles of the Monod-Wyman-Changeux model of allosteric transitions. The crucial assumption is that the linkage is controlled by the position of the interconversion transition states on a hypothetical linear reaction coordinate. Application of the model to the peripheral nicotine acetylcholine receptor (nAChR) accounts for the main properties of ligand-gating, including single-channel events, and several new relationships are predicted. Kinetic simulations reveal errors inherent in using the dose-response analysis, but justify its application under defined conditions. The model predicts that (in order to overcome the intrinsic stability of the B state and to produce the appropriate cooperativity) channel activation is driven by an A state with a Kd in the 50 nM range, hence some 140-fold stronger than the apparent affinity of the open state deduced previously. According to the model, recovery from the desensitized states may occur via rapid transit through the A state with minimal channel opening, thus without necessarily undergoing a distinct recovery pathway, as assumed in the standard 'cycle' model. Transitions to the desensitized states by low concentration 'pre-pulses' are predicted to occur without significant channel opening, but equilibrium values of IC50 can be obtained only with long pre-pulse times. Predictions are also made concerning allosteric effectors and their possible role in coincidence detection. In terms of future developments, the analysis presented here provides a physical basis for constructing more biologically realistic models of synaptic modulation that may be applied to artificial neural networks.

Compartments: compartment1 (size 1e-16) GO:0031594

Species
- BasalACh2: symbol BLL; initial 0; InterPro IPR002394; GO:0005892. biliganded basal state
- IntermediateACh: symbol IL; initial 0; InterPro IPR002394; GO:0005892. monoliganded intermediate
- ActiveACh: symbol AL; initial 0; InterPro IPR002394; GO:0005892. monoliganded active state
- Active: symbol A; initial 0; InterPro IPR002394; GO:0005892. unkiganded active state
- BasalACh: symbol BL; initial 0; InterPro IPR002394; GO:0005892. monoliganded basal state
- Basal: symbol B; initial 1.66058e-21; InterPro IPR002394; GO:0005892. unliganded basal state
- DesensitisedACh2: symbol DLL; initial 0; InterPro IPR002394; GO:0005892. biliganded desensitised state
- Desensitised: symbol D; initial 0; InterPro IPR002394; GO:0005892. fully desensitised state
- IntermediateACh2: symbol ILL; initial 0; InterPro IPR002394; GO:0005892. biliganded intermediate
- DesensitisedACh: symbol DL; initial 0; InterPro IPR002394; GO:0005892. monoliganded desensitised state
- Intermediate: symbol I; initial 0; InterPro IPR002394; GO:0005892. unliganted intermediate
- ActiveACh2: symbol ALL; initial 0; InterPro IPR002394; GO:0005892. biliganted active state

Reactions
1. React0 (non-covalent binding): Basal <=> BasalACh
   rate = comp1 * (kf_0 * B - kr_0 * BL)
   GO:0042166
   first ligand on basal
2. React1 (non-covalent binding): BasalACh <=> BasalACh2
   rate = comp1 * (kf_1 * BL - kr_1 * BLL)
   GO:0042166
   second ligand on basal
3. React2 (conformational transition): BasalACh2 <=> ActiveACh2
   rate = comp1 * (kf_2 * BLL - kr_2 * ALL)
   GO:0004889
   opening of biliganded
4. React3 (non-covalent binding): Active <=> ActiveACh
   rate = comp1 * (kf_3 * A - kr_3 * AL)
   GO:0042166
   first ligand on active
5. React4 (non-covalent binding): ActiveACh <=> ActiveACh2
   rate = comp1 * (kf_4 * AL - kr_4 * ALL)
   GO:0042166
   second ligand on active
6. React5 (conformational transition): Basal <=> Active
   rate = comp1 * (kf_5 * B - kr_5 * A)
   GO:0004889
   opening of unliganded
7. React6 (conformational transition): BasalACh <=> ActiveACh
   rate = comp1 * (kf_6 * BL - kr_6 * AL)
   GO:0004889
   opening of monoliganded
8. React7 (non-covalent binding): Intermediate <=> IntermediateACh
   rate = comp1 * (kf_7 * I - kr_7 * IL)
   GO:0042166
   first ligand on intermediate
9. React8 (non-covalent binding): IntermediateACh <=> IntermediateACh2
   rate = comp1 * (kf_8 * IL - kr_8 * ILL)
   GO:0042166
   second ligand on intermediate
10. React9 (conformational transition): Active <=> Intermediate
   rate = comp1 * (kf_9 * A - kr_9 * I)
   GO:0004889
   unliganded active <=> unliganded intermediate
11. React10 (conformational transition): ActiveACh <=> IntermediateACh
   rate = comp1 * (kf_10 * AL - kr_10 * IL)
   GO:0004889
   monoliganded active <=> monoliganded intermediate
12. React11 (conformational transition): ActiveACh2 <=> IntermediateACh2
   rate = comp1 * (kf_11 * ALL - kr_11 * ILL)
   GO:0004889
   biliganded active <=> biliganded intermediate
13. React12 (non-covalent binding): Desensitised <=> DesensitisedACh
   rate = comp1 * (kf_12 * D - kr_12 * DL)
   GO:0042166
   first ligand on desensitised
14. React13 (non-covalent binding): DesensitisedACh <=> DesensitisedACh2
   rate = comp1 * (kf_13 * DL - kr_13 * DLL)
   GO:0042166
   second ligand on desensitised
15. React14 (conformational transition): Intermediate <=> Desensitised
   rate = comp1 * (kf_14 * I - kr_14 * D)
   unliganded intermediate <=> unliganded desensitised
16. React15 (conformational transition): IntermediateACh <=> DesensitisedACh
   rate = comp1 * (kf_15 * IL - kr_15 * DL)
   monoliganded intermediate <=> monoliganded desensitised
17. React16 (conformational transition): IntermediateACh2 <=> DesensitisedACh2
   rate = comp1 * (kf_16 * ILL - kr_16 * DLL)
   biliganded intermediate <=> biliganded desensitised

Parameters
kf_0 = 3000; kr_0 = 8000; kf_1 = 1500; kr_1 = 16000; kf_2 = 30000; kr_2 = 700; kf_3 = 3000; kr_3 = 8.64; kf_4 = 1500; kr_4 = 17.28; kf_5 = 0.54; kr_5 = 10800
kf_6 = 130; kr_6 = 2740; kf_7 = 3000; kr_7 = 4; kf_8 = 1500; kr_8 = 8; kf_9 = 19.7; kr_9 = 3.74; kf_10 = 19.85; kr_10 = 1.74; kf_11 = 20; kr_11 = 0.81
kf_12 = 3000; kr_12 = 4; kf_13 = 1500; kr_13 = 8; kf_14 = 0.05; kr_14 = 0.0012; kf_15 = 0.05; kr_15 = 0.0012; kf_16 = 0.05; kr_16 = 0.0012; t2 = 20

Events
- removal of ACh: when time > t2, set kf_0 = 0, kf_3 = 0, kf_7 = 0, kf_12 = 0, kf_1 = 0, kf_4 = 0, kf_8 = 0, kf_13 = 0